kinesin family member 14
KEGG ortholog K17915
Symbol: KIF14

## Pathways
  Motor proteins (map04814)

## Diseases
  Meckel syndrome (H00261)
  Primary microcephaly (H00269)
  Retinoblastoma (H01513)

## Functional classification
  KEGG Orthology (KO) > Brite Hierarchies > Protein families: signaling and cellular processes > Cytoskeleton proteins
  Cytoskeleton proteins > Eukaryotic cytoskeleton proteins > Microtubules > Tubulin-binding proteins > Kinesins

## Genes in model organisms
  Homo sapiens (human): KIF14
  Mus musculus (house mouse): Kif14
  Drosophila melanogaster (fruit fly): neb
  Rattus norvegicus (rat): Kif14
  Danio rerio (zebrafish): kif14

## Cross-references
  GO: 0003777

## References
  Carleton M et al. RNA interference-mediated silencing of mitotic kinesin KIF14 disrupts cell cycle progression and induces cytokinesis failure. Mol Cell Biol 26:3853-63 (2006) doi:10.1128/MCB.26.10.3853-3863.2006
